MNXR192057: reduced ferredoxin:dinitrogen oxidoreductase (ATP-hydrolysing)

Reaction: H2 (MNXM1108018) = 2 e(-) (MNXM861)
Not balanced or not checked.
EC numbers: 1.18.6.1 (nitrogenase)

The same reaction in each source database:
- KEGG R00067 (reduced ferredoxin:dinitrogen oxidoreductase (ATP-hydrolysing)): 2 e- + 2 H+ <=> Hydrogen
- MetaCyc MVHMETH-RXN: 2 H+ + 2 E- => H2
- ModelSEED rxn05767 (Reduced ferredoxin:dinitrogen oxidoreductase (ATP-hydrolysing); R00067): 2 H+ + 2 e- = H2
